Relations of Homo sapiens CYP2D6 in HumanCyc, through Pathway Commons
The pairs below are inferred automatically from reactions and complexes. Any citations are for those, not for the pair itself.

CYP2D6 catalyses a step that follows the step catalysed by FAAH [PMID 9122178, 9822713, 19965576]; FAAH2 [PMID 17015445, 19965576].